3-sulfino-L-alanine(1-) (Homo sapiens): relations recorded in HumanCyc
These relations were computed from reaction records, so a cited paper may support only one of the underlying steps.

3-sulfino-L-alanine(1-) is used to produce L-cysteate(1-).